amotl2b (ZFIN:ZDB-GENE-061103-307)
Organism: Danio rerio
Type: Gene Ontology causal activity model

Annotated activities:
- amotl2b has no recorded molecular function [GO_REF:0000015]
- amotl2b acts causally upstream of or within dorsal aorta morphogenesis [PMID 24806444]
- amotl2b acts causally upstream of or within regulation of cell shape [PMID 28842668]
- amotl2b acts causally upstream of or within dorsal aorta development [PMID 28790366]
- amotl2b acts causally upstream of or within actin cytoskeleton organization [PMID 28842668]